Regulated entity: PGAM
Type: protein family
Organism: Homo sapiens
Identifier: SIGNOR-PF78
Members: PGAM2, PGAM1

Curated causal relations that act on it:
1. SIRT2 (NAD-dependent protein deacetylase sirtuin-2) up-regulates the activity of PGAM (protein family) by deacetylation.
  Evidence (PMID 24786789; Homo sapiens): Here we report that PGAM is acetylated at lysine 100 (K100), an active site residue that is invariably conserved from bacteria, to yeast, plant, and mammals. K100 acetylation is detected in fly, mouse, and human cells and in multiple tissues and decreases PGAM2 activity. The cytosolic protein deacetylase sirtuin 2 (SIRT2) deacetylates and activates PGAM2.
2. PAK1 (Serine/threonine-protein kinase PAK 1) down-regulates PGAM (protein family) by phosphorylation.
  Evidence (PMID 12189148; Homo sapiens, neutrophil; Activated pak1|inferred from family member): Activated pak1 inhibits glycolysis by association of its catalytic domain with pgam-b and subsequent phosphorylation of the enzyme on serine residues 23 and 118, thereby abolishing pgam activity.